Pathway: beta-carotene biosynthesis
Organism: Leptosphaeria maculans (strain JN3 / isolate v23.1.3 / race Av1-4-5-6-7-8) (Blackleg fungus) (Phoma lingam)

Class: Carotenoid biosynthesis

Member: Bifunctional lycopene cyclase/phytoene synthase, gene Lema_P114090.1, UniProt E4ZUB5, EC 5.5.1.19, 2.5.1.32
  all-trans-lycopene = gamma-carotene [RHEA:32219]
  gamma-carotene = all-trans-beta-carotene [RHEA:32239]
  2 (2E,6E,10E)-geranylgeranyl diphosphate => 15-cis-phytoene + 2 diphosphate [RHEA:34475]
  2 (2E,6E,10E)-geranylgeranyl diphosphate => (1R,2R,3R)-prephytoene diphosphate + diphosphate [RHEA:22296]
  (1R,2R,3R)-prephytoene diphosphate => 15-cis-phytoene + diphosphate [RHEA:34479]
  Location: Membrane; Multi-pass membrane protein
  Function: Bifunctional enzyme that catalyzes the reactions from geranylgeranyl diphosphate to phytoene (phytoene synthase) and lycopene to beta-carotene via the intermediate gamma-carotene (lycopene cyclase).
  Evidence for the pathway: by similarity
